igmesine
Mus musculus, Comparative Toxicogenomics Database, MeSH C065310

Interactions in context:
- [igmesine binds to and results in increased activity of SIGMAR1 protein] which results in decreased susceptibility to Scopolamine (PMID 12028363)
